Pathway figure: Atherosclerosis Pathways are Activated in Pericoronary Adipose Tissue of Patients with Coronary Artery Disease
Paper: Atherosclerosis Pathways are Activated in Pericoronary Adipose Tissue of Patients with Coronary Artery Disease. Michał Konwerski, et al. J Inflamm Res. 2021;14:5419-5431. PMC8542577, F4
Text mining of the figure suggests these Homo sapiens genes: NOP16, THBD, TEF, FOSL1, PROK2, CEBPB, COL3A1, NCOR1, NR5A2, RUNX1T1, PROX1
Text mining of the figure suggests these Mus musculus genes: Nop16, Thbd, Tef, Fosl1, Prok2, Cebpb, Col3a1, Ncor1, Nr5a2, Runx1t1, Prox1

Caption: Interactions between differentially expressed genes found by Ingenuity Pathway Analysis, forming the network involved in atherosclerosis progression. The upregulated and downregulated genes are marked red and green, respectively. Grey arrows indicate the direction of regulation.
